BBIP1: pathway-derived functional interactions
Reactome functional interaction network. Organism: Homo sapiens.

BBIP1 inhibits (-) [inhibition, same complex, shared input] ARL6, SSTR3.
BBIP1 is acted on by [activation] BBS10, BBS12, CCT2, CCT3, CCT4, CCT5, CCT8, MKKS, TCP1.
BBIP1 is functionally linked, without direction, to [same complex, same reaction, shared input] LZTFL1.
BBIP1 is functionally linked, without direction, to [same complex, shared input] BBS1, BBS2, BBS4, BBS5, BBS7, BBS9, RAB3IP, TTC8.